chlorodimedone
Homo sapiens, Comparative Toxicogenomics Database, MeSH C006991

Interactions in context:
- Clozapine promotes the reaction [[MPO protein results in increased metabolism of chlorodimedone] which results in increased abundance of Hypochlorous Acid] (PMID 35575633)
- MPO protein promotes the reaction [chlorodimedone binds to Chlorine] (PMID 31288001)
- MPO protein results in increased metabolism of chlorodimedone (PMID 35575633)
- [MPO protein results in increased metabolism of chlorodimedone] which results in increased abundance of Hypochlorous Acid (PMID 35575633)
- Phenolsulfonphthalein promotes the reaction [MPO protein promotes the reaction [chlorodimedone binds to Chlorine]] (PMID 31288001)
- Quetiapine Fumarate inhibits the reaction [[MPO protein results in increased metabolism of chlorodimedone] which results in increased abundance of Hypochlorous Acid] (PMID 35575633)
